Olfr1163 (MGI:MGI:3030997)
GO-CAM causal activity model. Organism: Mus musculus.

Annotated activities:
- Or5d36 acts causally upstream of or within sensory perception of smell [PMID 14611657]
- Or5d36 acts causally upstream of or within G protein-coupled receptor signaling pathway [PMID 14611657]
- Or5d36 has olfactory receptor activity [PMID 14611657]
Other statements:
- Or5d36 (located in membrane) [PMID 14611657]